Pathway figure: Carbon metabolism in Synechocystis PCC 6803
Paper: Recent Advances in the Photoautotrophic Metabolism of Cyanobacteria: Biotechnological Implications. Théo Veaudor, et al. Life (Basel). 2020 May;10(5):71. PMC7281370, F2
Possible Homo sapiens genes, matched automatically to the figure's text: FIG4, EDA, PEPC, RPE, TKT

Caption: Schematic representation of the carbon metabolism in Synechocystis PCC 6803. These pathways comprise the EMP pathway (Embden–Meyerhof–Parnas, upper glycolysis and neoglucogenesis, typical reactions in dark blue), lower glycolysis (light blue), the ED pathway (Entner-Doudoroff; red), the OPP pathway (oxidative pentose phosphate; orange), the CBB cycle (Calvin-Benson-Bassham; green) and the recently discovered phosphoketolase pathway (yellow). Diamonds and stars indicate reactions using ATP or electron carriers (mostly NADPH and NADH) as cofactors, respectively. ADPG: ADP-glucose; BPGA: bisphosphoglycerate; Ac-CoA: acetyl-CoA; Ac-P: acetyl phosphate; DHAP: dihydroxyacetone phosphate; E4P: erythrose-4-phosphate; Edda: KDPG aldolase; Edd: 6PGA dehydratase; FBA: fructose-1,6-bisphosphate aldolase; FBPase: fructose-1,6-bisphosphate; F6P: fructose-6-phosphate; G1P: glucose-1-phosphate; G6P: glucose-6-phosphate; GAP: glyceraldehyde-3-phosphate; GAP1-2: glyceraldehyde-3-phosphate dehydrogenase 1 or 2; GDH: glucose dehydrogenase; GK: gluconate kinase; GLK: glucokinase; KDPG: keto-3-deoxy-6-phospho-gluconate; ME: malic enzyme; PDH: pyruvate dehydrogenase; PEP: phosphoenolpyruvate; PEPC: PEP carboxylase; PFK: phosphofructokinase; PGI: phosphoglucose isomerase; PGK: phosphoglycerate kinase; PHB: poly-β-hydroxybutyrate; Pk: phosphoketolase; PK: pyruvate kinase; PRK: phosphoribulokinase; Pyr: pyruvate; Rpe: Ru5P epimerase; R5P: ribose-5-phosphate; Rpi: R5P isomerase; RuBisCO: ribulose-1,5-bisphosphate carboxylase/oxygenase; Ru5P: ribulose-5-phosphate; RuBP: ribulose-1,5-bisphosphate; S7P: sedoheptulose-7-phosphate; SBP: sedoheptulose-1,7-bisphosphate; Tal: transaldolase; Tkt: transketolase; Xu5P: Xylulose-5-phosphate; Zwf: glucose-6-phosphate dehydrogenase; 2PGA: 2-phosphoglycerate; 3PGA: 3-phosphoglycerate; 6PGL: 6-phosphogluconolactone; 6PGA: 6-phosphogluconate; 6PGD: 6-phosphogluconate dehydrogenase.
